tumor necrosis factor receptor superfamily member 27
KEGG ortholog K05163
Symbol: EDA2R, TNFRSF27, XEDAR

Pathways:
- Cytokine-cytokine receptor interaction (map04060)
- NF-kappa B signaling pathway (map04064)

Functional classification:
- KEGG Orthology (KO) > Brite Hierarchies > Protein families: signaling and cellular processes > Cytokine receptors
- Cytokine receptors > Tumor necrosis factor receptors > TNF receptor superfamily

Genes in model organisms:
- Homo sapiens (human): EDA2R
- Mus musculus (house mouse): Eda2r
- Rattus norvegicus (rat): Eda2r
- Danio rerio (zebrafish): si:dkey-204l11.1

Cross-references:
- GO: 0005031

References:
- Yan M et al. Two-amino acid molecular switch in an epithelial morphogen that regulates binding to two distinct receptors. Science 290:523-7 (2000) doi:10.1126/science.290.5491.523
- Mikkola ML and Thesleff I. Ectodysplasin signaling in development. Cytokine Growth Factor Rev 14:211-24 (2003) doi:10.1016/S1359-6101(03)00020-0
